Pereira2018 - Genome-scale metabolic model for Actinobacillus succinogenes 130Z (BioModels MODEL1804130001): Transport reactions (part 1 of 2)
Organism: Actinobacillus succinogenes
293 reactions and 207 genes.

- D-Galacturonate [extracellular space] ⇌ D-Galacturonate [periplasm]. GALURfep, no gene assigned.
- D-Galacturonate [periplasm] + H2O [cytosol] + ATP [cytosol] → D-Galacturonate [cytosol] + ADP [cytosol] + Orthophosphate [cytosol]. GALURabc, encoded by (((((Asuc_0320 or Asuc_1684) or Asuc_1695) or Asuc_1746) or Asuc_1528) or Asuc_1717) or Asuc_1715.
- UDP-glucose [extracellular space] ⇌ UDP-glucose [periplasm]. UDPGfep, no gene assigned.
- Glycerol [extracellular space] ⇌ Glycerol [periplasm]. GLYCfep, no gene assigned.
- H+ [periplasm] + Glycerol [periplasm] → H+ [cytosol] + Glycerol [cytosol]. GlycSpc, encoded by Asuc_1603.
- L-Glutamate [extracellular space] ⇌ L-Glutamate [periplasm]. GLU_Lfep, no gene assigned.
- L-Glutamate [periplasm] + H2O [cytosol] + ATP [cytosol] → L-Glutamate [cytosol] + ADP [cytosol] + Orthophosphate [cytosol]. GluLABC, encoded by (((((Asuc_1950 or Asuc_1951) or Asuc_0620) or Asuc_0300) or Asuc_1668) or Asuc_1949) or Asuc_0928.
- L-Glutamate [periplasm] + Sodium [periplasm] → L-Glutamate [cytosol] + Sodium [cytosol]. GluLSpc, encoded by Asuc_0452.
- L-Glutamate [periplasm] + H+ [periplasm] → L-Glutamate [cytosol] + H+ [cytosol]. GluLSHpc, encoded by Asuc_0217.
- Sucrose [extracellular space] ⇌ Sucrose [periplasm]. SUCRfep, no gene assigned.
- H2O [cytosol] + ATP [cytosol] + Sucrose [periplasm] → ADP [cytosol] + Sucrose [cytosol] + Orthophosphate [cytosol]. Sucrose transport in via ABC transport, encoded by ((((((((Asuc_0320 or Asuc_1684) or Asuc_1695) or Asuc_1746) or Asuc_0316) or Asuc_1528) or Asuc_1717) or Asuc_1715) or Asuc_1131) or Asuc_1949.
- H+ [periplasm] + Sucrose [periplasm] ⇌ Sucrose [cytosol] + H+ [cytosol]. SucrSpc, encoded by Asuc_1397.
- Phosphoenolpyruvate [cytosol] + Sucrose [periplasm] → Pyruvate [cytosol] + Sucrose 6-phosphate [cytosol]. SucrPTS, encoded by (Asuc_0996 or Asuc_0975) or Asuc_0914.
- Thiamin monophosphate [extracellular space] ⇌ Thiamin monophosphate [periplasm]. THMMPfep, no gene assigned.
- Thiamin monophosphate [periplasm] + H2O [cytosol] + ATP [cytosol] → ADP [cytosol] + Orthophosphate [cytosol] + Thiamin monophosphate [cytosol]. ThmmpABC, encoded by ((Asuc_1129 or Asuc_0181) or Asuc_1131) or Asuc_1130.
- H2O [periplasm] ⇌ H2O [cytosol]. H2O transport via diffusion, no gene assigned.
- Co2+ [extracellular space] ⇌ Co2+ [periplasm]. COBALT2fep, no gene assigned.
- Co2+ [periplasm] → Co2+ [cytosol]. Co2HANTI, encoded by Asuc_1979.
- Co2+ [cytosol] → Co2+ [periplasm]. Co2fcp, encoded by Asuc_1919.
- H+ [periplasm] + Co2+ [cytosol] → Co2+ [periplasm] + H+ [cytosol]. COBALTHpc, encoded by Asuc_0551 or Asuc_1517.
- H2O [cytosol] + Co2+ [cytosol] + ATP [cytosol] → ADP [cytosol] + Orthophosphate [cytosol] + Co2+ [periplasm]. COBALTabc, encoded by Asuc_1728.
- Nicotinate [extracellular space] ⇌ Nicotinate [cytosol]. NACfec, no gene assigned.
- Acetate [cytosol] ⇌ Acetate [periplasm]. Acf, encoded by Asuc_0919.
- Acetate [extracellular space] ⇌ Acetate [periplasm]. ACfep, no gene assigned.
- Cytidine [extracellular space] ⇌ Cytidine [periplasm]. CYTDfep, no gene assigned.
- H+ [periplasm] + Cytidine [periplasm] ⇌ Cytidine [cytosol] + H+ [cytosol]. CytdSpc, encoded by Asuc_0358.
- L-Glutamine [extracellular space] ⇌ L-Glutamine [periplasm]. GLN_Lfep, no gene assigned.
- H2O [cytosol] + L-Glutamine [periplasm] + ATP [cytosol] → ADP [cytosol] + Orthophosphate [cytosol] + L-Glutamine [cytosol]. GlnABC, encoded by (((Asuc_0389 or Asuc_0620) or Asuc_0300) or Asuc_1668) or Asuc_1949.
- D-Sorbitol [extracellular space] ⇌ D-Sorbitol [periplasm]. SORBfep, no gene assigned.
- D-Sorbitol [periplasm] + H+ [periplasm] ⇌ H+ [cytosol] + D-Sorbitol [cytosol]. SORBtpc, encoded by Asuc_0496.
- D-Sorbitol [periplasm] + Phosphoenolpyruvate [cytosol] → Sorbitol 6-phosphate [cytosol] + Pyruvate [cytosol]. SorbPTS, encoded by ((Asuc_0455 or Asuc_0435) or Asuc_0434) or Asuc_0436.
- NADH [cytosol] + H+ [periplasm] + NADP+ [cytosol] → NADPH [cytosol] + H+ [cytosol] + NAD+ [cytosol]. NAD transhydrogenase (EC 1.6.1.2), encoded by Asuc_1021 or Asuc_1022.
- 5-Dehydro-D-gluconate [extracellular space] ⇌ 5-Dehydro-D-gluconate [periplasm]. 5DGLCNfep, no gene assigned.
- 5-Dehydro-D-gluconate [periplasm] + H+ [periplasm] → 5-Dehydro-D-gluconate [cytosol] + H+ [cytosol]. 5DGlucSYMP, encoded by (Asuc_1848 or Asuc_0889) or Asuc_0119.
- Carbonic acid [extracellular space] ⇌ Carbonic acid [periplasm]. HCO3fep, no gene assigned.
- H2O [cytosol] + ATP [cytosol] + Carbonic acid [periplasm] → ADP [cytosol] + Orthophosphate [cytosol] + Carbonic acid [cytosol]. Bicarbonate transport via ABC, encoded by Asuc_1131.
- L-Cysteine [extracellular space] ⇌ L-Cysteine [periplasm]. CYS_Lfep, no gene assigned.
- L-Cysteine [periplasm] + H2O [cytosol] + ATP [cytosol] → ADP [cytosol] + Orthophosphate [cytosol] + L-Cysteine [cytosol]. CysABC, encoded by (((Asuc_0389 or Asuc_0620) or Asuc_0300) or Asuc_1668) or Asuc_1949.
- H+ [periplasm] + L-Cysteine [cytosol] ⇌ L-Cysteine [periplasm] + H+ [cytosol]. CYSpc, encoded by Asuc_0079 or Asuc_0671.
- H+ [periplasm] + L-Cysteine [cytosol] → L-Cysteine [periplasm] + H+ [cytosol]. CYStpc, encoded by Asuc_0531.
- Fe3+ [extracellular space] ⇌ Fe3+ [periplasm]. FE3fep, no gene assigned.
- H2O [cytosol] + Fe3+ [periplasm] + ATP [cytosol] → Fe3+ [cytosol] + ADP [cytosol] + Orthophosphate [cytosol]. Fe3ABC, encoded by ((((((((((((Asuc_0320 or Asuc_0793) or Asuc_1695) or Asuc_1684) or Asuc_1746) or Asuc_1821) or Asuc_1528) or Asuc_1717) or Asuc_1715) or Asuc_1949) or Asuc_0181) or Asuc_1131) or Asuc_1020) or Asuc_1430.
- Fe3+ [cytosol] + H2O [cytosol] + ATP [cytosol] → ADP [cytosol] + Fe3+ [periplasm] + Orthophosphate [cytosol]. FE3abcp, encoded by Asuc_1034.
- Manganese [extracellular space] ⇌ Manganese [cytosol]. MN2fec, no gene assigned.
- [4Fe-4S] iron-sulfur cluster [extracellular space] ⇌ [4Fe-4S] iron-sulfur cluster [cytosol]. 4FE4Sfec, no gene assigned.
- Heme O C49H56FeN4O5 [extracellular space] ⇌ Heme O C49H56FeN4O5 [cytosol]. HEMEOfec, no gene assigned.
- Sulfate [extracellular space] ⇌ Sulfate [periplasm]. SO4fep, no gene assigned.
- H2O [cytosol] + ATP [cytosol] + Sulfate [periplasm] → ADP [cytosol] + Orthophosphate [cytosol] + Sulfate [cytosol]. SO4ABC, encoded by (((((((((((((((((Asuc_0793 or Asuc_1684) or Asuc_1695) or Asuc_0620) or Asuc_0300) or Asuc_1746) or Asuc_0786) or Asuc_0843) or Asuc_1717) or Asuc_1715) or Asuc_1949) or Asuc_0928) or Asuc_0181) or Asuc_0180) or Asuc_1693) or Asuc_1131) or Asuc_1694) or Asuc_1430) or Asuc_1692.
- H+ [periplasm] + Sulfate [periplasm] → Sulfate [cytosol] + H+ [cytosol]. SO4Spc, encoded by Asuc_2058 or Asuc_1199.
- Fumarate [extracellular space] ⇌ Fumarate [periplasm]. FUMfep, no gene assigned.
- Fumarate [cytosol] + L-Aspartate [periplasm] ⇌ L-Aspartate [cytosol] + Fumarate [periplasm]. AspFumANTI, encoded by Asuc_0142.
- L-Aspartate [periplasm] + L-Alanine [cytosol] ⇌ L-Alanine [periplasm] + L-Aspartate [cytosol]. ASPALAantipc, encoded by Asuc_0023.
- L-Alanine [periplasm] + H2O [cytosol] + ATP [cytosol] → ADP [cytosol] + Orthophosphate [cytosol] + L-Alanine [cytosol]. AlaABC, encoded by (((Asuc_0389 or Asuc_0620) or Asuc_0300) or Asuc_1668) or Asuc_1949.
- L-Alanine [extracellular space] ⇌ L-Alanine [periplasm]. ALA_Lfep, no gene assigned.
- Fumarate [periplasm] + (S)-Malate [cytosol] ⇌ Fumarate [cytosol] + (S)-Malate [periplasm]. MalFumANTI, encoded by Asuc_1999 or Asuc_0142.
- Sodium [periplasm] + (S)-Malate [periplasm] → Sodium [cytosol] + (S)-Malate [cytosol]. MalSipc, encoded by Asuc_1568 or Asuc_0020.
- 2-Oxoglutarate [periplasm] + (S)-Malate [cytosol] → 2-Oxoglutarate [cytosol] + (S)-Malate [periplasm]. MalAkgANTI, encoded by Asuc_0183 or Asuc_1482.
- 2-Oxoglutarate [cytosol] ⇌ 2-Oxoglutarate [periplasm]. AKGt, no gene assigned.
- 2-Oxoglutarate [extracellular space] ⇌ 2-Oxoglutarate [periplasm]. AKGfep, no gene assigned.
- (S)-Malate [extracellular space] ⇌ (S)-Malate [periplasm]. MAL_Lfep, no gene assigned.
- H+ [periplasm] + (S)-Malate [periplasm] → H+ [cytosol] + (S)-Malate [cytosol]. MalSpc, encoded by ((((((Asuc_0156 or Asuc_1577) or Asuc_1921) or Asuc_0368) or Asuc_0148) or Asuc_0271) or Asuc_0272) or Asuc_1165.
- H+ [periplasm] + Fumarate [periplasm] → Fumarate [cytosol] + H+ [cytosol]. FumSpc, encoded by ((((((Asuc_0156 or Asuc_1577) or Asuc_1921) or Asuc_0368) or Asuc_0148) or Asuc_0271) or Asuc_0272) or Asuc_1165.
- Sodium [periplasm] + Fumarate [periplasm] → Fumarate [cytosol] + Sodium [cytosol]. FumSipc, encoded by Asuc_1568 or Asuc_0020.
- Sodium [extracellular space] ⇌ Sodium [periplasm]. NA1fep, no gene assigned.
- 5'-Deoxyadenosine [extracellular space] ⇌ 5'-Deoxyadenosine [cytosol]. DAD_5fec, no gene assigned.
- L-Arginine [extracellular space] ⇌ L-Arginine [periplasm]. ARG_Lfep, no gene assigned.
- L-Arginine [periplasm] + H2O [cytosol] + ATP [cytosol] → ADP [cytosol] + Orthophosphate [cytosol] + L-Arginine [cytosol]. ArgABC, encoded by ((((((((((((((((Asuc_0299 or Asuc_1951) or Asuc_0793) or Asuc_0389) or Asuc_0620) or Asuc_0300) or Asuc_1668) or Asuc_0617) or Asuc_0619) or Asuc_0618) or Asuc_1949) or Asuc_1807) or Asuc_0928) or Asuc_0181) or Asuc_1131) or Asuc_1430) or Asuc_0032) or Asuc_1949.
- L-Arginine [periplasm] + H+ [periplasm] → L-Arginine [cytosol] + H+ [cytosol]. ArgScp, encoded by Asuc_0217.
- Calcium [extracellular space] ⇌ Calcium [cytosol]. CA2fec, no gene assigned.
- NADH [cytosol] + 2-Demethylmenaquinone [cytosol] + 4 H+ [cytosol] → 3 H+ [periplasm] + 2-Demethylmenaquinol 8 [cytosol] + NAD+ [cytosol]. NADH dehydrogenase (demethylmenaquinone-8 & 3 protons) (periplasm) (EC 1.6.5.3), encoded by Asuc_1739 or Asuc_1980.
- CO2 [periplasm] ⇌ CO2 [cytosol]. Co2fpc, encoded by Asuc_0408.
- NADH [cytosol] + Sodium [periplasm] + Oxidized ferredoxin [cytosol] → Reduced ferredoxin [cytosol] + Sodium [cytosol] + NAD+ [cytosol]. FDXOXDH, encoded by (((((Asuc_1740 or Asuc_1735) or Asuc_0602) or Asuc_1738) or Asuc_0603) or Asuc_1739) or Asuc_1736.
- D-Glucose [extracellular space] ⇌ D-Glucose [periplasm]. GLC_Dfep, no gene assigned.
- D-Glucose [periplasm] + Phosphoenolpyruvate [cytosol] → D-Glucose 6-phosphate [cytosol] + Pyruvate [cytosol]. GlcPTS (EC 2.7.3.9), encoded by ((Asuc_0994 or Asuc_0995) or Asuc_0996) or Asuc_0127.
- D-Glucose [periplasm] + H+ [periplasm] ⇌ D-Glucose [cytosol] + H+ [cytosol]. GlcSpc, encoded by Asuc_0496.
- D-Glucose [cytosol] → D-Glucose [periplasm]. Glcfcp, encoded by Asuc_1424.
- Glutathione [extracellular space] ⇌ Glutathione [cytosol]. GTHRDfec, no gene assigned.
- Succinate [extracellular space] ⇌ Succinate [periplasm]. SUCCfep, no gene assigned.
- H+ [periplasm] + Succinate [periplasm] ⇌ Succinate [cytosol] + H+ [cytosol]. SuccSpc, encoded by (((((((Asuc_0156 or Asuc_1577) or Asuc_1921) or Asuc_0368) or Asuc_0148) or Asuc_0271) or Asuc_0272) or Asuc_1165) or Asuc_0142.
- Succinate [cytosol] + Citrate [periplasm] → Citrate [cytosol] + Succinate [periplasm]. SuccCitANTI, encoded by Asuc_0183 or Asuc_1482.
- Sodium [periplasm] + Succinate [periplasm] → Sodium [cytosol] + Succinate [cytosol]. SuccSipc, encoded by Asuc_1568 or Asuc_0020.
- L-Arabinose [extracellular space] ⇌ L-Arabinose [periplasm]. ARAB_Lfep, no gene assigned.
- H2O [cytosol] + L-Arabinose [periplasm] + ATP [cytosol] → ADP [cytosol] + Orthophosphate [cytosol] + L-Arabinose [cytosol]. ArabABC, encoded by Asuc_0490 or Asuc_0491.
- Glycolaldehyde [extracellular space] ⇌ Glycolaldehyde [cytosol]. GCALDfec, no gene assigned.
- L-Cystathionine [extracellular space] ⇌ L-Cystathionine [periplasm]. CYST_Lfep, no gene assigned.
- H2O [cytosol] + L-Cystathionine [periplasm] + ATP [cytosol] → L-Cystathionine [cytosol] + ADP [cytosol] + Orthophosphate [cytosol]. L cystine transport via ABC system, encoded by (((Asuc_0299 or Asuc_0620) or Asuc_0300) or Asuc_1668) or Asuc_1949.
- 5'-Methylthioadenosine [extracellular space] ⇌ 5'-Methylthioadenosine [cytosol]. 5MTAfec, no gene assigned.
- Oxaloacetate [extracellular space] ⇌ Oxaloacetate [periplasm]. OAAfep, no gene assigned.
- L-Asparagine [extracellular space] ⇌ L-Asparagine [periplasm]. ASN_Lfep, no gene assigned.
- L-Asparagine [periplasm] + H2O [cytosol] + ATP [cytosol] → L-Asparagine [cytosol] + ADP [cytosol] + Orthophosphate [cytosol]. AsnABC, encoded by (((Asuc_0389 or Asuc_0620) or Asuc_0300) or Asuc_1668) or Asuc_1949.
- Nitrate [extracellular space] ⇌ Nitrate [periplasm]. NO3fep, no gene assigned.
- Nitrate [periplasm] + Nitrite [cytosol] → Nitrite [periplasm] + Nitrate [cytosol]. No3No2ANTI, no gene assigned.
- Nitrite [extracellular space] ⇌ Nitrite [periplasm]. NO2fep, no gene assigned.
- Nitrate [cytosol] + 2 H+ [cytosol] + Menaquinol [cytosol] → Nitrite [cytosol] + H2O [cytosol] + 2 H+ [periplasm] + Menaquinone [cytosol]. NAR (EC 1.7.99.4), encoded by (((Asuc_2038 or Asuc_2036) or Asuc_2037) or Asuc_2034) or Asuc_2035.
- H+ [periplasm] + Menaquinone [cytosol] + Formate [periplasm] → CO2 [periplasm] + Menaquinol [cytosol]. FORDHmq (EC 1.1.5.6), encoded by (((Asuc_1704 or Asuc_1263) or Asuc_1262) or Asuc_1265) or Asuc_1264.
- NADH [cytosol] + Menaquinone [cytosol] + 4 H+ [cytosol] → 3 H+ [periplasm] + NAD+ [cytosol] + Menaquinol [cytosol]. NADH dehydrogenase (menaquinone-8 & 0 protons), encoded by (((((Asuc_1740 or Asuc_1735) or Asuc_0602) or Asuc_1738) or Asuc_0603) or Asuc_1739) or Asuc_1736.
- Menaquinone [cytosol] + Hydrogen [periplasm] → Menaquinol [cytosol]. HYDGmq (EC 1.12.99.6), encoded by (((Asuc_1278 or Asuc_1277) or Asuc_1279) or Asuc_1281) or Asuc_1280.
- Thiamin diphosphate [extracellular space] ⇌ Thiamin diphosphate [periplasm]. THMPPfep, no gene assigned.
- Thiamin diphosphate [periplasm] + H2O [cytosol] + ATP [cytosol] → Thiamin diphosphate [cytosol] + ADP [cytosol] + Orthophosphate [cytosol]. ThmppABC, encoded by ((Asuc_1129 or Asuc_0181) or Asuc_1131) or Asuc_1130.
- Thiamin diphosphate [cytosol] + H+ [periplasm] → Thiamin diphosphate [periplasm] + H+ [cytosol]. THMPPtpc, encoded by Asuc_0531.
- Tetradecanoic acid [extracellular space] ⇌ Tetradecanoic acid [periplasm]. TTDCAfep, no gene assigned.
- Hexadecanoic acid [extracellular space] ⇌ Hexadecanoic acid [periplasm]. HDCAfep, no gene assigned.
- Adenosylcobalamin [extracellular space] ⇌ Adenosylcobalamin [cytosol]. ADOCBLfec, no gene assigned.
- L-Proline [extracellular space] ⇌ L-Proline [periplasm]. PRO_Lfep, no gene assigned.
- H2O [cytosol] + L-Proline [periplasm] + ATP [cytosol] → L-Proline [cytosol] + ADP [cytosol] + Orthophosphate [cytosol]. ProABC, encoded by (((Asuc_0389 or Asuc_0620) or Asuc_0300) or Asuc_1668) or Asuc_1949.
- Oxygen [extracellular space] ⇌ Oxygen [cytosol]. O2fec, no gene assigned.
- Copper [extracellular space] ⇌ Copper [cytosol]. CU2fec, no gene assigned.
- Zinc [extracellular space] ⇌ Zinc [periplasm]. ZN2fep, no gene assigned.
- Zinc [periplasm] → Zinc [cytosol]. Znfpc, encoded by Asuc_0416.
- H+ [periplasm] + Zinc [cytosol] + Potassium [periplasm] → Zinc [periplasm] + H+ [cytosol] + Potassium [cytosol]. KZnANTI, encoded by Asuc_0551 or Asuc_1517.
- Potassium [cytosol] → Potassium [periplasm]. Kfcp, encoded by Asuc_0965.
- Potassium [extracellular space] ⇌ Potassium [periplasm]. Kfep, no gene assigned.
- Potassium [periplasm] → Potassium [cytosol]. Kfpc, encoded by Asuc_1978.
- H+ [periplasm] + Potassium [periplasm] → H+ [cytosol] + Potassium [cytosol]. KSpc, encoded by (Asuc_0246 or Asuc_0512) or Asuc_1886.
- Zinc [periplasm] + H2O [cytosol] + ATP [cytosol] → ADP [cytosol] + Orthophosphate [cytosol] + Zinc [cytosol]. ZnABC, encoded by ((Asuc_1821 or Asuc_1826) or Asuc_1825) or Asuc_1782.
- Pantothenate [extracellular space] ⇌ Pantothenate [periplasm]. PNTO_Rfep, no gene assigned.
- Sodium [periplasm] + Pantothenate [periplasm] → Pantothenate [cytosol] + Sodium [cytosol]. PntoSpc, encoded by Asuc_0645.
- Biotin [extracellular space] ⇌ Biotin [cytosol]. BTNfec, no gene assigned.
- L-2,4-Diaminobutanoate [extracellular space] ⇌ L-2,4-Diaminobutanoate [periplasm]. 24DABfep, no gene assigned.
- Sodium [periplasm] + L-2,4-Diaminobutanoate [periplasm] → L-2,4-Diaminobutanoate [cytosol] + Sodium [cytosol]. 24DABNApc, encoded by Asuc_0284.
- NH4+ [extracellular space] ⇌ NH4+ [periplasm]. NH4fep, no gene assigned.
- Hydrogen peroxide [extracellular space] ⇌ Hydrogen peroxide [periplasm]. H2O2fep, no gene assigned.
- S-Adenosyl-L-homocysteine [extracellular space] ⇌ S-Adenosyl-L-homocysteine [cytosol]. AHCYSfec, no gene assigned.
- Xanthosine [extracellular space] ⇌ Xanthosine [periplasm]. XTSNfep, no gene assigned.
- Xanthosine [periplasm] + H+ [periplasm] ⇌ Xanthosine [cytosol] + H+ [cytosol]. XtsnSpc, encoded by Asuc_0358.
- Xanthosine [periplasm] + H2O [cytosol] + ATP [cytosol] → Xanthosine [cytosol] + ADP [cytosol] + Orthophosphate [cytosol]. XTSNabc, encoded by ((((Asuc_0498 or Asuc_1897) or Asuc_0082) or Asuc_0490) or Asuc_0173) or Asuc_0195.
- L-Threonine [extracellular space] ⇌ L-Threonine [periplasm]. THR_Lfep, no gene assigned.
- H2O [cytosol] + L-Threonine [periplasm] + ATP [cytosol] → ADP [cytosol] + L-Threonine [cytosol] + Orthophosphate [cytosol]. ThrABC, encoded by ((((((Asuc_1950 or Asuc_1951) or Asuc_0389) or Asuc_0620) or Asuc_0300) or Asuc_1668) or Asuc_1949) or Asuc_0928.
- L-Threonine [cytosol] + H+ [periplasm] ⇌ L-Threonine [periplasm] + H+ [cytosol]. ThrScp, encoded by Asuc_0716 or Asuc_1484.
- Sodium [periplasm] + L-Threonine [periplasm] → L-Threonine [cytosol] + Sodium [cytosol]. ThrSpc, encoded by Asuc_0947.
- D-Glutamate [extracellular space] ⇌ D-Glutamate [periplasm]. GLU_Dfep, no gene assigned.
- Sodium [periplasm] + D-Glutamate [periplasm] → D-Glutamate [cytosol] + Sodium [cytosol]. GluDSpc, encoded by Asuc_0452.
- L-Phenylalanine [extracellular space] ⇌ L-Phenylalanine [periplasm]. PHE_Lfep, no gene assigned.
- H2O [cytosol] + L-Phenylalanine [periplasm] + ATP [cytosol] → L-Phenylalanine [cytosol] + ADP [cytosol] + Orthophosphate [cytosol]. PheABC, encoded by (((Asuc_0389 or Asuc_0620) or Asuc_0300) or Asuc_1668) or Asuc_1949.
- D-Ribose [extracellular space] ⇌ D-Ribose [periplasm]. RIB_Dfep, no gene assigned.
- H+ [periplasm] + D-Ribose [periplasm] ⇌ D-Ribose [cytosol] + H+ [cytosol]. RIBtpc, encoded by Asuc_0496.
- H2O [cytosol] + ATP [cytosol] + D-Ribose [periplasm] → ADP [cytosol] + Orthophosphate [cytosol] + D-Ribose [cytosol]. RibABC, encoded by (Asuc_0195 or Asuc_0196) or Asuc_0197.
- Maltose [extracellular space] ⇌ Maltose [periplasm]. MALTfep, encoded by Asuc_0322.
- Maltose [periplasm] + H2O [cytosol] + ATP [cytosol] → ADP [cytosol] + Orthophosphate [cytosol] + Maltose [cytosol]. Maltose transport via ABC system (EC 3.6.3.19), encoded by (((((((((((((Asuc_0320 or Asuc_1684) or Asuc_1695) or Asuc_1746) or Asuc_0316) or Asuc_1754) or Asuc_1528) or Asuc_0318) or Asuc_1717) or Asuc_0317) or Asuc_1715) or Asuc_0319) or Asuc_1949) or Asuc_0181) or Asuc_1131.
- Maltose [cytosol] → Maltose [periplasm]. MALTtcp, encoded by Asuc_1424.
- Nickel [extracellular space] ⇌ Nickel [cytosol]. NI2fec, no gene assigned.
- Glycine [extracellular space] ⇌ Glycine [periplasm]. GLYfep, no gene assigned.
- Sodium [periplasm] + Glycine [periplasm] → Glycine [cytosol] + Sodium [cytosol]. GlyNaSpc, encoded by Asuc_0747 or Asuc_0284.
- Chloride [periplasm] + Glycine [periplasm] → Chloride [cytosol] + Glycine [cytosol]. GlyClSpc, encoded by Asuc_0284.
- 2 Chloride [periplasm] + H+ [cytosol] ⇌ 2 Chloride [cytosol] + H+ [periplasm]. ClANTI, encoded by Asuc_0454.
- H2O [cytosol] + Glycine [periplasm] + ATP [cytosol] → Glycine [cytosol] + ADP [cytosol] + Orthophosphate [cytosol]. Glycine transport via ABC system, encoded by (Asuc_1950 or Asuc_1951) or Asuc_0928.
- D-Galactarate [extracellular space] ⇌ D-Galactarate [periplasm]. GALCT_Dfep, no gene assigned.
- D-Galactarate [periplasm] + H+ [periplasm] ⇌ D-Galactarate [cytosol] + H+ [cytosol]. GalctSpc, encoded by Asuc_1584.
- Cellobiose [extracellular space] ⇌ Cellobiose [periplasm]. CELLBfep, no gene assigned.
- Phosphoenolpyruvate [cytosol] + Cellobiose [periplasm] → 6-Phospho-beta-D-glucosyl-(1,4)-D-glucose [cytosol] + Pyruvate [cytosol]. bGlucPTS, encoded by Asuc_0996 or Asuc_0975.
- Cellobiose [periplasm] + H+ [periplasm] → Cellobiose [cytosol] + H+ [cytosol]. CELLBtpc, encoded by Asuc_0128.
- Cellobiose [cytosol] ⇌ Cellobiose [periplasm]. CELLBtcp, encoded by Asuc_1424.
- Hypoxanthine [extracellular space] ⇌ Hypoxanthine [periplasm]. HXANfep, no gene assigned.